# HCFC1R1
Organism: Homo sapiens
Identifier: Q9NWW0
Protein name: Host cell factor C1 regulator 1

Regulation collected from pathway and interaction resources:
Binding partners, no direction known: HCFC1 [BioGRID, ELM, HPRD, LMPID; PMID 12235138]

Intercellular roles and location: intracellular